IGLL5: innate immunity interactions
Curated in InnateDB. Organism: Homo sapiens.

RNF2 (RING1B) physically associates with GLL5 (physical association). coimmunoprecipitation, epithelial cell, prostate gland, PMID 24457600
SUZ12 physically associates with IGLL5 (physical association). anti bait coimmunoprecipitation, epithelial cell, prostate gland, PMID 24457600